Relations of Homo sapiens PSIP1 in PhosphoSitePlus, through Pathway Commons

PSIP1 has its phosphorylation controlled by CDC7 [PMID 18452278, 19864417, 20068231, 20363803, 21406692, 21983960 and 4 more].